MetaCyc pathway: hydrogen production III

2 reactions in ModelSEED biochemistry, ordered through shared intermediates.

1. rxn19908 | bidirectional hydrogenase | H2 + Oxidized-ferredoxins <=> 2 H+ + Reduced-ferredoxins | EC 1.12.7.2
2. rxn45849 | unnamed reaction | H2 + 2 Oxidized-ferredoxins <=> 2 H+ + 2 Reduced-ferredoxins | EC 1.12.7.2

Classes: Hydrogen Production; Fermentation to Butanoate; L-glutamate Degradation; Fermentation of Pyruvate; Fermentation to Short-Chain Fatty Acids; ; Proteinogenic Amino Acid Degradation; Amino Acid Degradation; Generation of Precursor Metabolite and Energy; Degradation/Utilization/Assimilation

Contained in: superpathway of hydrogen production; hydrogen production VI; superpathway of photosynthetic hydrogen production; superpathway of fermentation (Chlamydomonas reinhardtii); L-glutamate degradation VII (to butanoate)